Curated chemical-gene interactions, Comparative Toxicogenomics Database
Organism: Mus musculus

Effects on cell and tissue processes:
- [Zearalenone affects metabolic process] which results in decreased abundance of the compound, in Liver (PMID 34537261)

Compound: 4-tert-butylphenyl salicylate (MeSH C000618316)
